5-S-glutathionyldopamine
Homo sapiens, Comparative Toxicogenomics Database, MeSH C086394

5-S-glutathionyldopamine results in decreased activity of protein:
- GSTA1, GSTA2, GSTM1, GSTP1 (PMID 8131222)
